KANK2: innate immunity interactions
Curated in InnateDB. Organism: Homo sapiens.

- GRK5 physically associates with KANK2 (physical association). pull down, epithelial cell, breast adenocarcinoma cell line, PMID 22952844